Relations of Homo sapiens TCERG1L-AS1 in Comparative Toxicogenomics Database, through Pathway Commons

TCERG1L-AS1 is affected by gold molecular entity [PMID 34973136]; propofol [PMID 35238236].